EC 1.13.12.1: arginine 2-monooxygenase

Other names: arginine decarboxylase; arginine decarboxy-oxidase; arginine oxygenase (decarboxylating)
Class: Oxidoreductases (EC 1.-.-.-) > Acting on single donors with incorporation of molecular oxygen (oxygenases). The oxygen incorporated need not be derived from O2 (EC 1.13.-.-) > With incorporation of one atom of oxygen (internal monooxygenases or internal mixed function oxidases) (EC 1.13.12.-)
Reaction catalysed:
- L-arginine + O2 = 4-guanidinobutanamide + CO2 + H2O
Rhea reactions: L-arginine + O2 = 4-guanidinobutanamide + CO2 + H2O (RHEA:10548)
Comments:
- Also acts on canavanine and homoarginine.
Cofactors recorded on its proteins: FAD (1)

Swiss-Prot proteins (1 in 1 organisms):
- Pseudomonas sp. (strain AIU 813): laao (W6JQJ6)
